Automatic matches of the figure's words to Homo sapiens gene names (unchecked): USP28, PDK1, POLI, PAF1, DTL, SHPRH, FBXW7, SOX2, CCND1, PCNA

Caption: Small peptides encoded by circRNAs and lncRNAs regulate tumor proliferation. aCircSHPRH encodes SHPRH-146aa, which protects full-length SHPRH from ubiquitin protease degradation. SHPRH ubiquitinates PCNA as an E3 ligase. bCirc-AKT3 encodes AKT3-174aa, which competitively interacts with PDK1 to negatively regulate the PI3K/Akt signaling pathway. cCircPINT encodes PINT87aa, which interacts with PAF1 and inhibits transcriptional elongation of oncogenes. dCirc-FBXW7 encodes Fbxw7-185aa, which prevents interaction between USP28 and FBXW7a by competitively binding USP28 and destabilizing c-Myc. eCircE7 encodes the E7 oncoprotein, which promotes tumor proliferation. f The lncRNA UBAP1-AST6 encodes UBAP1-AST6, which is a cancer-promoting factor
Paper: Emerging role of tumor-related functional peptides encoded by lncRNA and circRNA. Pan Wu, et al. Mol Cancer. 2020;19:22. PMC6998289, F1
Pathway figure: Small peptides encoded by circRNAs and lncRNAs regulate tumor proliferation
